Signalling family: 12oxoLTB4 signalling
Organism: Mus musculus
Source: CellChatDB v2

Ligand -> receptor pairs (+ joins subunits):
- 12oxoLTB4 (made or released through Ptgr1) -> Ltb4r1 (non-protein signaling; PMID 33037399)

Ligand-side genes: Ptgr1 (Prostaglandin reductase 1)
Receptor genes: Ltb4r1